Saccharomyces cerevisiae S288C: enzymatic reactions outside pathways, EC 1.18

Source: YeastPathways

Reactions:
- 2 oxidized adrenodoxin + NADPH => 2 reduced  adrenodoxin + NADP+ + H+ (EC 1.18.1.6; RXN-13685)
   enzyme: adrenodoxin-NADP reductase, encoded by ARH1 (YDR376W); evidence: experimental, PMID 9818721
- NADP+ [out] + H+ [out] + 2 reduced ferredoxin [iron-sulfur] cluster [out] <=> 2 oxidized ferredoxin [iron-sulfur] cluster [out] + NADPH [out] (EC 1.18.1.2; 1.18.1.2-RXN)
   enzyme: ferredoxin-NADP reductase, encoded by ARH1 (YDR376W); evidence: experimental, PMID 9818721
